Recon3D: CoA synthesis
Organism: Homo sapiens
20 reactions and 11 genes.

1. Pantothenate Kinase, Mitochondrial (PNTKm), EC 2.7.1.33
   ATP + (R)-Pantothenate -> H+ + ADP + D-4-Phosphopantothenate  (mitochondrion)
   Genes: PANK2
   Evidence: PMID 11479594, 11923312, 12554685
   Note: IT based on In Hoertnagel et al, 2003, Human Mol. genetics, 12(3), 321-327,

2. ATP:Pantothenate 4-Phosphotransferase (r0579), EC 2.7.1.33
   ATP + Pantetheine -> H+ + ADP + Pantetheine 4-Phosphate  (mitochondrion)
   Genes: PANK3 or PANK2 or PANK1 or PANK4
   Evidence: PMID 13163064, 15105273, 15659606

3. ATP:Pantetheine-4-Phosphate Adenylyltransferase (r0590), EC 2.7.7.3
   H+ + ATP + Pantetheine 4-Phosphate -> Diphosphate + Dephospho Coenzyme A  (mitochondrion)
   Genes: COASY
   Evidence: PMID 11923312, 11994049, 13163064, 15893380

4. ATP:Dephospho Coenzyme A 3-Phosphotransferase (r0033), EC 2.7.1.24
   ATP + Dephospho Coenzyme A -> H+ + CoA + ADP  (mitochondrion)
   Genes: COASY
   Evidence: PMID 11923312, 11994049, 13163064, 15893380

5. N-[(R)-4-Phosphopantothenoyl]-L-Cysteine Carboxy-Lyase (r0614), EC 4.1.1.36
   H+ + N-((R)-4-Phosphopantothenoyl)-L-Cysteine <-> CO2 + Pantetheine 4-Phosphate  (mitochondrion)
   Genes: PPCDC
   Evidence: PMID 11923312, 13630913, 15893380, 4459135, 6061681

6. [Acyl-Carrier-Protein] 4-Pantetheine-Phosphohydrolase (r1430), EC 3.1.4.14
   Pantetheine 4-Phosphate + Mitoapo-ACP -> H2O + Mito-ACP  (mitochondrion)
   Evidence: PMID 5553404, 5671058

7. N- ((R)-Pantothenoyl)-L-Cysteine Carboxy-Lyase (r0580), EC 4.1.1.30
   H+ + N-[(R)-Pantothenoyl]-L-Cysteinate -> CO2 + Pantetheine  (cytosol)
   Evidence: PMID 13163064

8. ATP:Pantothenate 4-Phosphotransferase (r0578), EC 2.7.1.33
   ATP + Pantetheine <-> H+ + ADP + Pantetheine 4-Phosphate  (cytosol)
   Genes: PANK3 or PANK2 or PANK1 or PANK4
   Evidence: PMID 13163064, 15105273, 15659606

9. Dephospho Coenzyme A Nucleotidohydrolase (r0591), EC 3.6.1.9
   H2O + Dephospho Coenzyme A <-> 2 H+ + AMP + Pantetheine 4-Phosphate  (cytosol)
   Genes: ENPP3 or ENPP1
   Evidence: PMID 11579996, 11946484

10. Phosphopantetheine Adenylyltransferase (Ec 2.7.7.3) (PTPAT)
   H+ + ATP + Pantetheine 4-Phosphate -> Diphosphate + Dephospho Coenzyme A  (cytosol)
   Genes: COASY

11. Dephospho Coenzyme A Kinase (DPCOAK), EC 2.7.1.24
   ATP + Dephospho Coenzyme A -> H+ + ADP + CoA  (cytosol)
   Genes: COASY

12. 3-Hydroxyisobutyryl Coenzyme A Hydrolase (r0596), EC 3.1.2.4
   H2O + 3-Hydroxypropanoyl Coenzyme A -> H+ + CoA + 3-Hydroxypropionate  (mitochondrion)
   Genes: HIBCH
   Evidence: PMID 10989434, 8188708, 8824301

13. Pyrophasphatase (Dephospho Coenzyme A, Extracellular) (DPCOAPPe), EC 3.6.1.9
   H2O + Dephospho Coenzyme A -> 2 H+ + AMP + Pantetheine 4-Phosphate  (extracellular space)

14. Phosphatase, Extracellular (PAN4PPe), EC 3.1.3.-
   H2O + Pantetheine 4-Phosphate -> Orthophosphate + Pantetheine  (extracellular space)

15. Pantothenate Kinase (PNTK), EC 2.7.1.33
   ATP + (R)-Pantothenate -> H+ + ADP + D-4-Phosphopantothenate  (cytosol)
   Genes: PANK3 or PANK2 or PANK1 or PANK1 or PANK2 or PANK1 or PANK2 or PANK2 or PANK4

16. Phosphopantothenate-Cysteine Ligase (PPNCL3), EC 3.1.3.4
   ATP + L-Cysteine + D-4-Phosphopantothenate -> H+ + AMP + Diphosphate + N-((R)-4-Phosphopantothenoyl)-L-Cysteine  (cytosol)
   Genes: PPCS

17. Phosphopantothenoylcysteine Decarboxylase (PPCDC), EC 4.1.1.36
   H+ + N-((R)-4-Phosphopantothenoyl)-L-Cysteine -> CO2 + Pantetheine 4-Phosphate  (cytosol)
   Genes: PPCDC
   Evidence: PMID 11923312

18. (R)-4-Phosphopantothenate:L-Cysteine Ligase Ec:6.3.2.5 (r0671)
   L-Cysteine + Cytidine-5'-Triphosphate + D-4-Phosphopantothenate -> H+ + Diphosphate + Cytidine 5'-Monophosphate + N-((R)-4-Phosphopantothenoyl)-L-Cysteine  (cytosol)
   Genes: PPCS
   Evidence: PMID 11923312, 12906824, 15893380

19. [Acyl-Carrier-Protein] 4-Pantetheine-Phosphohydrolase (r0366), EC 3.1.4.14
   H2O + Acyl Carrier Protein -> Pantetheine 4-Phosphate + Apo-ACP  (cytosol)
   Evidence: PMID 220505, 5671058

20. CoA:Apo-[Acyl-Carrier-Protein] Pantetheinephosphotransferase (r0368), EC 2.7.8.7
   CoA + Apo-ACP -> Adenosine 3,5-Bismonophosphate + Acyl Carrier Protein  (cytosol)
   Genes: AASDHPPT
   Evidence: PMID 12815048, 4561013